Type: synthetic organic, approved drug

Targets:
1. M1 receptor [CHRM1] (agonist, partial agonist; pKi 5.1; human; PMID 7620715, 9224827)
2. M1 receptor [Chrm1] (agonist, partial agonist; pKi 4.9; rat; PMID 2537406)
3. M2 receptor [CHRM2] (agonist, partial agonist; pKi 4.9; human; PMID 7620715, 9224827)
4. M3 receptor [CHRM3] (agonist, partial agonist; pKi 5.1; human; PMID 7620715, 9224827)
5. M4 receptor [CHRM4] (agonist, partial agonist; pKi 5.2; human; PMID 7620715, 9224827)
6. M5 receptor [CHRM5] (agonist, partial agonist; pKi 5.0; human; PMID 16002459, 27461343, 7616422)

Ligand: pilocarpine